Complex: High-throughput cluster 360
Organism: Saccharomyces cerevisiae S288C
Source: YHTP2008, clusters from affinity purification and mass spectrometry

Subunits:
- TAF2
- TAF8

Related known complex: TAFIIs